Reaction: 2 thiosulfate + ubiquinone-10 = ubiquinol-10 + tetrathionate
Mass and charge balanced.
Compounds:
- thiosulfate (MNXM1094289; chebi:33542), HO3S2, charge -1, SMILES [H]SS(=O)(=O)[O-]
- ubiquinone-10 (MNXM1364539; chebi:46245), C59H90O4, charge 0, SMILES COC1=C(OC)C(=O)C(C/C=C(\C)CC/C=C(\C)CC/C=C(\C)CC/C=C(\C)CC/C=C(\C)CC/C=C(\C)CC/C=C(\C)CC/C=C(\C)CC/C=C(\C)CCC=C(C)C)=C(C)C1=O
- ubiquinol-10 (MNXM1108515; chebi:64183), C59H92O4, charge 0, SMILES COC1=C(O)C(C)=C(C/C=C(\C)CC/C=C(\C)CC/C=C(\C)CC/C=C(\C)CC/C=C(\C)CC/C=C(\C)CC/C=C(\C)CC/C=C(\C)CC/C=C(\C)CCC=C(C)C)C(O)=C1OC
- tetrathionate (MNXM1781; chebi:15226), O6S4, charge -2, SMILES O=S(=O)([O-])SSS(=O)(=O)[O-]

The same reaction in each source database:
- ModelSEED: 2 H2S2O3 + Ubidecarenone = Tetrathionate + ubiquinol(10)

Names: thiosulfate:quinone oxidoreductase; 1.8.5.2-RXN.c.metaexp.CPD-9958_UBIQUINONE-10; TQO; thiosulfate dehydrogenase (quinone); thiosulfate oxidoreductase, tetrathionate-forming; thiosulfate:6-decylubiquinone oxidoreductase; thiosulphate:quinone oxidoreductase; 1.8.5.2-RXN.e.metaexp.CPD-9958_UBIQUINONE-10
EC numbers: 1.8.5.2 (thiosulfate dehydrogenase (quinone))
Source identifiers: ModelSEED rxn35657, ModelSEED rxn35664
MetaNetX MNXR181026
